PEPD (Homo sapiens): relations recorded in Comparative Toxicogenomics Database
This database curates links between chemicals and genes. Its gene-to-gene pairs are inferred by rule, often only because both genes are linked to the same chemical, so the cited papers may not show a direct effect.

PEPD controls consumption of Soman [PMID 20176006, 22120822, 22677456]; VX nerve agent [PMID 22120822]; diisopropyl fluorophosphate [PMID 20176006, 22120822, 22677456, 22982776]; sarin [PMID 20176006, 22120822, 22677456].
PEPD has its expression controlled by FGF2 [PMID 37664457].
PEPD has its state changed by OGA.
PEPD is affected by 2,4,6-tribromophenol [PMID 31675489]; Aflatoxin B2 alpha [PMID 30157460]; CGP 52608 [PMID 28238834]; L-ascorbic acid [PMID 28285367]; Lactic Acid [PMID 30851411]; O-methyleugenol [PMID 32234424]; Sodium salicylate [PMID 16991207]; acetylsalicylic acid [PMID 16991207]; acrolein [PMID 32699268]; aflatoxin B1 [PMID 19770486, 20106945, 22100608, 27153756, 30157460]; all-trans-retinoic acid [PMID 33167477]; alpha-pinene [PMID 32699268]; aristolochic acid A [PMID 33212167]; benzo[a]pyrene [PMID 17690111, 20106945, 22228805, 27901495, 32234424]; benzo[b]fluoranthene [PMID 17690111]; benzo[e]pyrene [PMID 30157460]; bisphenol A [PMID 25181051, 29275510, 31675489, 33243503, 34186270]; cadmium dichloride [PMID 24527689]; cisplatin [PMID 27594783]; copper(II) sulfate [PMID 19549813]; cyclosporin A [PMID 20106945, 25562108]; decabromodiphenyl ether [PMID 31675489]; enzyme inhibitor [PMID 23301498]; hydrogen peroxide [PMID 20044591, 28285367]; ivermectin [PMID 32959892].
PEPD is affected by melanins [PMID 12098580]; menadione [PMID 20044591]; methapyrilene [PMID 30157460]; methylparaben [PMID 28382686]; ozone [PMID 32699268]; paracetamol [PMID 16991207, 29067470]; phenacetin [PMID 16991207]; phenobarbital [PMID 19159669, 23091169]; sunitinib [PMID 31533062]; valproic acid [PMID 23179753, 25979313, 28001369]; volatile organic compound [PMID 32699268].
PEPD is in a complex with RORA.